Text mining of the figure suggests these Homo sapiens genes: SPP1, FOLR2, MRC1, CGAS, TBK1, IRF3, CD80

Caption: Schematic illustration of the spatiotemporal immunotherapy strategy. (A) Using scRNA-seq and spatial transcriptomics of primary and metastatic PDAC samples, we identified multiple subpopulations of TAMs as key regulators of disease progression. These subpopulations coexpress MRC1 and suppress antitumor immune responses. (B) PMMB was developed as an advanced macrophage-reprogramming platform leveraging spatiotemporal immune engineering and STING-mediated phase separation. By incorporating a CD80+ macrophage cell membrane coating and MRC1-targeting peptides, PMMB achieves precise delivery to MRC1+ TAMs. BLZ945 in PMMB modulates CSF-1R signaling in MRC1+ TAMs, potentially driving their phenotypic shift toward CD80+ TAMs. Concurrently, H2O2 triggers MnO2 degradation, liberating Mn2+, which activates the STING pathway and induces IFN production. Mn2+ induces STING phase separation, mitigating excessive inflammation and immune toxicity. This spatiotemporal immunotherapy strategy synergistically combines CSF-1R inhibition and STING activation, leading to sustained TAM reprogramming and robust antitumor immune responses
Paper: Engineering a spatiotemporal macrophage circuit via STING phase separation to override immune suppression in pancreatic cancer. Xue Yang, et al. Proc Natl Acad Sci U S A. 2025 Nov 20;122(47). PMC12664005, F1
Pathway figure: The spatiotemporal immunotherapy strategy
